pyruvate fermentation to acetate V (MetaCyc pathway; reactions matched in BKMS-react)

1. pyruvate + CoA + NAD+ = acetyl-CoA + CO2 + NADH
   enzyme: pyruvate dehydrogenase system (EC 1.2.1.104); pyruvate dehydrogenase (acetyl-transferring) (EC 1.2.4.1) [Homo sapiens PDHA2, PDHA1, PDHB; Mus musculus Pdha2, Pdha1, Pdhb; Saccharomyces cerevisiae S288C PDA1, PDB1; Escherichia coli K-12 aceE; Arabidopsis thaliana E1 ALPHA, IAR4, PDH-E1 ALPHA, PDH2, PDH-E1 BETA, E1-BETA-2; Bacillus subtilis subsp. subtilis str. 168 pdhA, pdhB]; oxoglutarate dehydrogenase (succinyl-transferring) (EC 1.2.4.2) [Homo sapiens OGDH, OGDHL; Mus musculus Ogdh; Saccharomyces cerevisiae S288C KGD1; Escherichia coli K-12 sucA; Bacillus subtilis subsp. subtilis str. 168 odhA]; 3-methyl-2-oxobutanoate dehydrogenase (2-methylpropanoyl-transferring) (EC 1.2.4.4) [Homo sapiens BCKDHA, BCKDHB; Mus musculus Bckdha, Bckdhb; Arabidopsis thaliana At1g21400, At5g09300, BCDH BETA1, DIN4; Bacillus subtilis subsp. subtilis str. 168 bfmBAA, bfmBAB]
   note: multienzyme system   multi-step reaction (see R01699+R02569+R07618); natural substrates, multi-step reaction
   ids: KEGG R00209; MetaCyc PYRUVDEH-RXN; SABIO-RK 523; BRENDA BR53165
2. ATP + succinate + CoA = ADP + phosphate + succinyl-CoA
   enzyme: acetate-CoA ligase (ADP-forming) (EC 6.2.1.13); succinate-CoA ligase (GDP-forming) (EC 6.2.1.4) [Homo sapiens SUCLG1, SUCLG2; Mus musculus Suclg1, Suclg2]; succinate-CoA ligase (ADP-forming) (EC 6.2.1.5) [Homo sapiens SUCLG1, SUCLA2; Mus musculus Suclg1, Sucla2; Saccharomyces cerevisiae S288C LSC1, LSC2; Escherichia coli K-12 sucC, sucD; Arabidopsis thaliana At5g08300, At5g23250, At2g20420; Bacillus subtilis subsp. subtilis str. 168 sucC, sucD]
   note: natural substrates
   ids: KEGG R00405; MetaCyc SUCCCOASYN-RXN; SABIO-RK 260; BRENDA BR88
Gene names in square brackets are Swiss-Prot proteins with that EC number.